Comparative view of wild-type p53 function in ESC maintenance, differentiation, and somatic-cell reprogramming of human and mouse: ESC maintenance: p53 is maintained in an inactive state in both human and mouse ESCs
Cancer Stemness: p53 at the Wheel. Dishari Ghatak, et al. Front Oncol. 2020;10:604124. PMC7830093, F1

A comparative view of wild-type p53 function in ESC maintenance, differentiation, and somatic-cell reprogramming of human and mouse: ESC maintenance: p53 is maintained in an inactive state in both human and mouse ESCs. In hESCs, deacetylated inactive p53 is present in low levels in the nucleus while in mESCs the inactive p53 protein is abundantly present in the cytoplasm. ESC self-renewal: To ensure ESC self-renewal, p53 is either prevented from entering the nucleus or maintained in an inactive state. In hESCs, Oct4 increases Sirt1 expression which in turn deacetylates p53 and promote its degradation by MDM2. This maintains a low level of p53 in the cell which is crucial to maintain stemness. Endogenous ROS induced p53 nuclear translocation in mESCs is blocked by Sirt1. This prevents p53 mediated suppression of Nanog and stem-cell phenotype is maintained. Phosphorylation and subsequent inactivation of p53 by Aurka also promotes pluripotency of mESCs. ESC differentiation: In hESCs, CBP/p300 mediated acetylation of p53 leads to its activation and subsequent transcription of p21, miR-34a and miR-145 which facilitates differentiation. DNA damage in hESCs also leads to differentiation or apoptosis. When Aurka levels are low in mESCs, p53 transcribes ectodermal and mesodermal genes leading to differentiation. Also, upon DNA damage, p53 primarily promotes differentiation by suppression of Nanog. However, occasionally p53 may also induce anti-differentiation pathway by activating Wnt. Somatic-cell reprogramming: Reprogramming of somatic cells to induced pluripotent stem cells (iPSCs) is primarily inhibited by the p53-p21 pathway in both human and mouse. Additionally, p53 may also induce lincRNAp21 or miR-199a-3p to inhibit reprogramming. The p53-PUMA axis has also been found to suppress reprogramming of mouse embryonic fibroblasts (MEFs).

Automatic matches of the figure's words to Homo sapiens gene names (unchecked): MDM2, TRIM24, AN, NANOG, SIRT1, AURKA, LIN28A, SOX2, MDM4, KLF4
